EC 1.3.1.12: prephenate dehydrogenase (BRENDA) (part 3 of 3)

pH optimum:
- 6.8; Streptococcus mutans [Ku 2010]
- 7-7.6; Cupriavidus necator [Friedrich 1976b]
- 7.5 (about, assay at); Escherichia coli [Chen 2003]
- 7.5 (at 55°C); Aquifex aeolicus [Bonvin 2006]
- 7.8 (assay at); Escherichia coli [Vincent 2002]
- 7.9; Mycobacterium tuberculosis [Xu 2006]
- 8; Methanohalophilus mahii, uncultured bacterium [Fischer 1993, Jiang 2013]
- 8.4; Bacillus subtilis [Champney 1970]
- 8.5; Corynebacterium glutamicum [Hagino 1974]
- 8.8; Escherichia coli [Koch 1971a]

pH range:
- 6-8.5 (more than 75% of maximum activity within); uncultured bacterium [Jiang 2013]
- 6.5-9.5; Methanohalophilus mahii [Fischer 1993]
- 8 (50% of maximum activity); Streptococcus mutans [Ku 2010]

Temperature optimum:
- 30-40 °C (assay at 37°C); Methanohalophilus mahii [Fischer 1993]
- 32 °C; Bacillus subtilis [Champney 1970]
- 37 °C; Corynebacterium glutamicum, Mycobacterium tuberculosis, Streptococcus mutans [Hagino 1974, Xu 2006, Ku 2010]
- 37 °C (assay at); Escherichia coli [Vincent 2002, Chen 2003]
- 38 °C; Cupriavidus necator [Friedrich 1976b]
- 45 °C; uncultured bacterium [Jiang 2013]
- 87 °C (assay at); Archaeoglobus fulgidus [Lim 2009]
- 95 °C; Aquifex aeolicus [Bonvin 2006]

Temperature range:
- 25-55 °C (not active at 65°C); Methanohalophilus mahii [Fischer 1993]
- 35-50 °C (more than 80% of maximum activity within); uncultured bacterium [Jiang 2013]
- 37 °C (decrease of activity above); Bacillus subtilis [Champney 1970]
- 45-95 °C; Aquifex aeolicus [Bonvin 2006]

pI:
- 5.5; uncultured bacterium [Jiang 2013]

Thermal stability:
- L-tyrosine, protection against thermal inactivation; Bacillus subtilis [Champney 1970]
- dithiothreitol, protection against thermal inactivation; Klebsiella aerogenes [Koch 1970b]
- presence of NAD+, NADH, NADP+, and NADPH does not significantly change the melting temperature; Bacillus anthracis [Shabalin 2020]
- 41 °C (melting temperature); Bacillus anthracis [Shabalin 2020]
- 51 °C (melting temperature, presence of 10 mM L-tyrosine); Bacillus anthracis [Shabalin 2020]
- 54 °C (melting temperature); Haemophilus influenzae [Shlaifer 2017]

Stability:
- bovine serum albumin, bovine casein or prephenate stabilizes; Escherichia coli [Llewellyn 1979]
- citrate stabilizes; Escherichia coli [Davidson 1987, Llewellyn 1979]
- dialysis inactivates; Corynebacterium glutamicum, Escherichia coli [Hagino 1974, Llewellyn 1979]
- dithiothreitol stabilizes; Escherichia coli [Koch 1971a]
- EDTA stabilizes; Escherichia coli [Koch 1971a]
- glycerol stabilizes; Cupriavidus necator, Escherichia coli, Klebsiella aerogenes [Friedrich 1976a, Davidson 1987, Hudson 1984a, Heyde 1978]
- NAD+ plus tyrosine stabilizes; Escherichia coli [Davidson 1987]
- purified enzyme and diluted solution is unstable; Escherichia coli [Llewellyn 1979]
- stability in Tris-HCl buffer higher than in phosphate buffer; Escherichia coli, Klebsiella aerogenes [Koch 1971a, Koch 1970b]
- thiols stabilize; Escherichia coli [Davidson 1987]
- tyrosine stabilizes; Escherichia coli, Klebsiella aerogenes [Llewellyn 1979, Koch 1971a, Koch 1970b]
- unstable in buffers of low ionic strength lacking glycerol; Escherichia coli [Hudson 1984a]
- unstable in crude extracts; Pseudomonas aeruginosa [Stenmark-Cox 1975]

Storage:
- -15°C, 0.02% sodium azide, N2-atmosphere, more than 0.1 mg/ml protein; Klebsiella aerogenes [Heyde 1978]
- -20°C, 0.1 M N-ethylmorpholine, pH 7.0, 21 mM citrate, 10% v/v glycerol, 1 mM EDTA, 1 mM DTT; Escherichia coli [Bhosale 1982, Sampathkumar 1982a]
- -20°C, 0.1 M Tris-HCl buffer, pH 7.5, 1 mM EDTA, 1 mM DTT, 1 mM tyrosine, 70% w/v ammonium sulfate, several weeks; Escherichia coli [Koch 1971a]
- -20°C, 50 mM Cl/N-ethylmorpholine pH 7.2, 1 mM EDTA, 1 mM sodium citrate, 0.02% w/v sodium azide, 50% v/v glycerol, 10 mM DTT, N2-atmosphere, at least 3 months; Escherichia coli [Hudson 1984a]
- -20°C, 50 mM phosphate buffer, pH 7.4, at least 0.7 mg/ml protein, 10 months; Cupriavidus necator [Friedrich 1976a]
- -80°C, purified recombinant His-tagged wild-type enzyme, complete loss of activity when stored in 0.1 M sodium citrate, pH 7.5, 10% glycerol, 1 mM DTT, or moderate loss in activity when stored in 0.1 M MES, pH 7.5, 0.051 M N-ethylmorpholine, 0.01 M diethanolamine, 1 mM EDTA, 1 mM DTT, 10% glycerol,; Escherichia coli [Chen 2003]
- -86°C; Aquifex aeolicus [Bonvin 2006]
- 0-4°C, 0.1 M Tris-HCl buffer, pH 7.5, 1 mM EDTA, 1 mM DTT, 1 mM tyrosine, 70% w/v ammonium sulfate, for at least 10 days; Klebsiella aerogenes [Koch 1970b]
- 4°C, -20°C, or -80°C, 50 mM Tris, 25% glycerol, no significant differences in activity, even after one month of storage; Streptococcus mutans [Ku 2010]
- 4°C, 0.1 M N-ethylmorpholine, pH 7.0, 21 mM citrate, 10% v/v glycerol, 1 mM EDTA, 1 mM DTT, up to 4 weeks; Escherichia coli [Bhosale 1982]
- 4°C, 0.1 M phosphate buffer pH 7.6, over-night, complete loss of activity; Escherichia coli [Koch 1971a]
- 4°C, ammonium sulfate precipitate; Escherichia coli [Christendat 1998]

Crystal structure:
- in complex with NAD+, by hanging drop vapor diffusion technique at room temperature, one modified nucleotide-binding domain and a novel helical prephenate binding domain, active site formed at the domain interface and shared between the subunits of the dimer, access to active site may be regulated via a gated mechanism, modulated by an ionic network involving a conserved arginine, active site residues include Ser126 and Lys246 and the catalytic His147, two functional domains of chorismate mutase-prephenate dehydrogenase are interdependent; Aquifex aeolicus [Sun 2006]
- prephenate dehydrogenase bound with NAD+ plus either 4-hydroxyphenylpyuvate, 4-hydroxyphenylpropionate, or L-tyrosine. Resiudes His147 and Arg250 are key catalytic and binding groups, respectively, and Ser126 participates in both catalysis and substrate binding through the ligand 4-hydroxyl group. Inhibitor tyrosine binds directly to the active site of the enzyme and not to an allosteric site; Aquifex aeolicus [Sun 2009]
- prephenate dehydrogenase component of the TyrA protein from strain Rd KW20 in complex with inhibitor tyrosine and cofactor NAD+, sitting drop vapour diffusion method, 200 nl of 19.6 mg/ml protein in 20 mM HEPES pH 8.0, 200 mM NaCl, 40 mM imidazole, 1 mM TCEP are mixed with 200 nl reservoir solution containing 0.04 M potassium dihydrogen phosphate, 20.0% v/v glycerol and 16.0% w/v PEG 8000, X-ray diffrraction structure determination and analysis at 2.0 A resolution; Haemophilus influenzae [Chiu 2010]
- structure of a ternary complex with NAD+ and tyrosine to 2.2 A resolution, a binary complex with tyrosine, and a structure of an isolated ACT domain dimer; Bacillus anthracis [Shabalin 2020]
- to 2.1 A resolution. The N-terminal alpha/beta domain has a Rossman fold for binding a NAD+ molecule. The C-terminal domain adopts a helical architecture and is involved in homo-dimerization. NAD+ binding stabilizes the active site and facilitates the substrate, prephenate, binding; Streptococcus mutans [Ku 2011]

Cloning:
- expressed in Escherichia coli; Zymomonas mobilis, Saccharomyces cerevisiae, Pleurotus ostreatus [Chavez-Bejar 2008, Lopez-Nieves 2019]
- expressed in Escherichia coli BL21(DE3) cells; Haemophilus influenzae [Shlaifer 2017]
- expression in Escherichia coli; uncultured bacterium, Streptococcus mutans [Jiang 2013, Ku 2011, Ku 2010]
- expression of His-tagged enzyme in Escherichia coli; Haemophilus influenzae [Chiu 2010]
- gene tyrA, genetic mapping of chorismate mutase and prephenate dehydrogenase activity, expression of the wild-type enzyme, the 2 activity domains, and gene fragments exhibiting either chorismate mutase or prephenate dehydrogenase activity as His-tagged proteins and peptides in strain BL21(DE3), respectively; Escherichia coli [Chen 2003]
- genetic separability of chorismate mutase and prephenate dehydrogenase in Escherichia coli; Escherichia coli [Maruya 1987]
- into tyrA-pET30a and expressed in Escherichia coli BL21(DE3) as His-rMtPDH; Mycobacterium tuberculosis [Xu 2006]
- into vector pET-15b, expression as His-tagged protein in Escherichia coli; Aquifex aeolicus [Bonvin 2006]
- into vector pET15b and expressed in Escherichia coli BL21-Gold (DE3); Aquifex aeolicus [Sun 2006]
- monofunctional prephenate dehydrogenase, expressed in Escherichia coli; Pantoea agglomerans [Kishore 1999]
- mutants cloned into pZE21-MCS1 and transformed to Escherichia coli DH5alpha, wild-type and mutants subcloned into vector pET-30XA/LIC and expressed in Escherichia coli BL21(DE3); Escherichia coli [Luetke-Eversloh 2005]
- overexpressed in Escherichia coli; Archaeoglobus fulgidus [Lim 2009]
- overexpression; Escherichia coli [Bhosale 1982]
- T7 expression system; Escherichia coli [Christendat 1998]

Purification:
- by Ni-NTA column; Aquifex aeolicus [Sun 2006]
- by nickel-affinity chromatography; Aquifex aeolicus [Bonvin 2006]
- chorismate mutase-prephenate dehydrogenase bifunctional enzyme; Escherichia coli, Klebsiella pneumoniae, Klebsiella aerogenes [Davidson 1987, Ahmad 1987a, Hudson 1984a, Bhosale 1982, Sampathkumar 1982a, Smith 1977, Koch 1971a, Koch 1970b, Heyde 1978, Christendat 1998]
- copurification with arogenate dehydrogenase; Pseudomonas flexibilis, Azomonas insignis [Ahmad 1987b, Byng 1986]
- copurification with pretyrosine dehydrogenase; Pseudomonas aeruginosa [Patel 1977]
- His-rMtPDH, to near homogeneity by Ni-NTA affinity chromatography, ca. 94% pure; Mycobacterium tuberculosis [Xu 2006]
- His6-tagged proteins, to homogeneity by gel filtration; Escherichia coli [Luetke-Eversloh 2005]
- Ni-NTA column chromatography; Haemophilus influenzae [Shlaifer 2017]
- not associated with other enzymatic activities; Cupriavidus necator [Friedrich 1976a]
- one-step procedure by affinity chromatography; Escherichia coli [Smith 1977]
- partial; Candida maltosa, Escherichia coli, Klebsiella pneumoniae, Azomonas insignis [Bode 1985, Ahmad 1987a, Byng 1986]
- recombinant enzyme; uncultured bacterium [Jiang 2013]
- recombinant His-tagged enzyme from Escherichia coli by nickel affinity chromatography, cleavage of the tag by TEV protease; Haemophilus influenzae [Chiu 2010]
- recombinant His-tagged wild-type enzyme and enzyme fragments; Escherichia coli [Chen 2003]
- recombinant protein; Streptococcus mutans [Ku 2010]
- together with arogenate dehydrogenase; Microtetraspora glauca [Speth 1989]
- wild-type and mutant enzyme; Escherichia coli [Christendat 1998]

Application:
- Mycobacterium tuberculosis PDH is a monofunctional protein, does not possess any chorismate mutase activity unlike many other enteric bacteria; Mycobacterium tuberculosis [Xu 2006]

Names used:
- AceF; Escherichia coli [Jones 2000]
- AroQ (gene name. Trifunctional enzyme EC 5.4.99.5 (chorismate mutase)/EC 4.2.1.51 (prephenate dehydratase)/EC 1.3.1.12 (prephenate dehydrogenase)); Archaeoglobus fulgidus [Lim 2009]
- bifunctional T-protein; Escherichia coli, Klebsiella pneumoniae [Ahmad 1987a]
- chorismate mutase-prephenate dehydratase; Zymomonas mobilis [Chavez-Bejar 2008]
- chorismate mutase-prephenate dehydrogenase bifunctional enzyme (both reactions occur at one active site); Klebsiella aerogenes [Heyde 1979]
- chorismate mutase-prephenate dehydrogenase bifunctional enzyme (complex with EC 5.4.99.5); Escherichia coli, Klebsiella aerogenes [Davidson 1987, Maruya 1987, Ahmad 1987a, Christopherson 1985, Hudson 1984a, Hermes 1984, Christopherson 1983, Hudson 1983, Bhosale 1982, Sampathkumar 1982a, Sampathkumar 1982b, Llewellyn 1979, Smith 1977, Koch 1972, Koch 1971a, Koch 1971b, Koch 1970a, Koch 1970b, Heyde 1978, Heyde 1979, Christendat 1998, Christendat 1999, Christopherson 1997]
- chorismate mutase-T:prephenate dehydrogenase bifunctional enzyme; Escherichia coli, Klebsiella pneumoniae [Ahmad 1987a]
- Chorismate mutase/prephenate dehydratase; Escherichia coli [Olson 2007, Patnaik 2008]
- CM-PD (bifunctional enzyme with chorismate mutase and prephenate dehydrogenase activities); Haemophilus influenzae [Shlaifer 2017]
- CM-TyrAp; Zymomonas mobilis [Chavez-Bejar 2008]
- CM/PDT/PDHG (trifunctional enzyme EC 5.4.99.5 (chorismate mutase)/EC 4.2.1.51 (prephenate dehydratase)/EC 1.3.1.12 (prephenate dehydrogenase)); Archaeoglobus fulgidus [Lim 2009]
- CMPD; Escherichia coli [Llewellyn 1979]
- PD; Aquifex aeolicus [Bonvin 2006]
- PDH; Escherichia coli, Aquifex aeolicus, Mycobacterium tuberculosis, Haemophilus influenzae, Saccharomyces cerevisiae, Pleurotus ostreatus [Luetke-Eversloh 2005, Sun 2006, Xu 2006, Chiu 2010, Lopez-Nieves 2019]
- pdhE-1; uncultured bacterium [Jiang 2013]
- PDHG; Archaeoglobus fulgidus [Lim 2009]
- T-protein; Escherichia coli [Vincent 2002, Chen 2003]
- TYR1; Saccharomyces cerevisiae, Pleurotus ostreatus [Mannhaupt 1989, Lopez-Nieves 2019]
- tyrA; Escherichia coli, Mycobacterium tuberculosis, Haemophilus influenzae, Saccharomyces cerevisiae, Pleurotus ostreatus, Bacillus anthracis [Maruya 1987, Bhosale 1982, Hudson 1984b, Luetke-Eversloh 2005, Xu 2006, Olson 2007, Patnaik 2008, Chiu 2010, Shlaifer 2017, Lopez-Nieves 2019, Shabalin 2020]
- TyrA dehydrogenase; Saccharomyces cerevisiae, Pleurotus ostreatus [Lopez-Nieves 2019]
- TyrAp; Saccharomyces cerevisiae, Pleurotus ostreatus [Lopez-Nieves 2019]

References:
[Friedrich 1976a] Friedrich, B.; Friedrich, C.G.; Schlegel, H.G. Purification and properties of chorismate mutase-prephenate dehydratase and prephenate dehydrogenase from Alcaligenes eutrophus (1976), J. Bacteriol., 126, 712-722.
[Davidson 1987] Davidson, B.E.; Hudson, G.S. Chorismate mutase-prephenate dehydrogenase from Escherichia coli (1987), Methods Enzymol., 142, 440-450.
[Bode 1985] Bode, R.; Melo, C.; Birnbaum, D. Regulation of chorismate mutase, prephenate dehydrogenase and prephenate dehydratase of Candida maltosa (1985), J. Basic Microbiol., 25, 291-298.
[Friedrich 1976b] Friedrich, C.G.; Friedrich, B.; Schlegel, H.G. Regulation of Chorismate mutase-prephenate dehydratase and prephenate dehydrogenase from alcaligenes eutrophus (1976), J. Bacteriol., 126, 723-732.
[Hagino 1974] Hagino, H.; Nakayama, K. Regulatory properties of prephenate dehydrogenase and prephenate dehydratase from Corynebacterium glutamicum (1974), Agric. Biol. Chem., 38, 2367-2376.
[Speth 1989] Speth, A.R.; Hund, H.K.; Lingens, F. Terminal phenylalanine and tyrosine biosynthesis of Microtetraspora glauca (1989), Biol. Chem. Hoppe-Seyler, 370, 591-599.
[Mannhaupt 1989] Mannhaupt, G.; Stucka, R.; Pilz, U.; Schwarzlose, C.; Feldmann, H. Characterization of the prephenate dehydrogenase-encoding gene, TYR1, from Saccharomyces cerevisiae (1989), Gene, 85, 303-311.
[Maruya 1987] Maruya, A.; O'Connor, M.J.; Backman, K. Genetic separability of the chorismate mutase and prephenate dehydrogenase components of the Escherichia coli tyrA gene product (1987), J. Bacteriol., 169, 4852-4853.
[Ahmad 1987a] Ahmad, S.; Jensen, R.A. The prephenate dehydrogenase component of the bifunctional T-protein in enteric bacteria can utilize L-arogenate (1987), FEBS Lett., 216, 133-139.
[Christopherson 1985] Christopherson, R.I.; Morrison, J.F. Chorismate mutase-prephenate dehydrogenase from Escherichia coli: positive cooperativity with substrates and inhibitors (1985), Biochemistry, 24, 1116-1121.
[Hudson 1984a] Hudson, G.S.; Wong, V.; Davidson, B.E. Chorismate mutase/prephenate dehydrogenase from Escherichia coli K12: purification, characterization, and identification of a reactive cysteine (1984), Biochemistry, 23, 6240-6249.
[Hermes 1984] Hermes, J.D.; Tipton, P.A.; Fisher, M.A.; O'Leary, M.H.; Morrison, J.F.; Cleland, W.W. Mechanisms of enzymatic and acid-catalyzed decarboxylations of prephenate (1984), Biochemistry, 23, 6263-6275.
[Christopherson 1983] Christopherson, R.I.; Heyde, E.; Morrison, J.F. Chorismate mutase-prephenate dehydrogenase from Escherichia coli: spatial relationship of the mutase and dehydrogenase sites (1983), Biochemistry, 22, 1650-1656.
[Hudson 1983] Hudson, G.S.; Howlett, G.J.; Davidson, B.E. The binding of tyrosine and NAD+ to chorismate mutase/prephenate dehydrogenase from Escherichia coli K12 and the effects of these ligands on the activity and self-association of the enzyme. Analysis in terms of a model (1983), J. Biol. Chem., 258, 3114-3120.
[Bhosale 1982] Bhosale, S.B.; Rood, J.I.; Sneddon, M.K.; Morrison, J.F. Production of chorismate mutase-prephenate dehydrogenase by a strain of Escherichia coli carrying a multicopy, tyrA plasmid. Isolation and properties of the enzyme (1982), Biochim. Biophys. Acta, 717, 6-11.
[Sampathkumar 1982a] Sampathkumar, P.; Morrison, J.F. Chorismate mutase-prephenate dehydrogenase from Escherichia coli. Purification and properties of the bifunctional enzyme (1982), Biochim. Biophys. Acta, 702, 204-211.
[Sampathkumar 1982b] Sampathkumar, P.; Morrison, J.F. Chorismate mutase-prephenate dehydrogenase from Escherichia coli. Kinetic mechanism of the prephenate dehydrogenase reaction (1982), Biochim. Biophys. Acta, 702, 212-219.
[Llewellyn 1979] Llewellyn, D.J.; Smith, G.D. Study of chorismate mutase-prephenate dehydrogenase in crude cell extracts of Escherichia coli (1979), Biochemistry, 18, 4707-4714.
[Smith 1977] Smith, G.D.; Roberts, D.V.; Daday, A. Affinity chromatography and inhibition of chorismate mutase-prephenate dehydrogenase by derivatives of phenylalanine and tyrosine (1977), Biochem. J., 165, 121-126.
[Stenmark-Cox 1975] Stenmark-Cox, S.; Jensen, R.A. Prephenate dehydrogenase from Pseudomonas aeruginosa is a regulated component of the channel-shuttle mechanism controlling tyrosine-phenylalanine synthesis (1975), Arch. Biochem. Biophys., 167, 540-546.
[Koch 1972] Koch, G.L.E.; Shaw, D.C.; Gibson, F. Studies on the relationship between the active sites of chorismate mutase-prephenate dehydrogenase from Escherichia coli or Aerobacter aerogenes (1972), Biochim. Biophys. Acta, 258, 719-730.
[Koch 1971a] Koch, G.L.E.; Shaw, D.C.; Gibson, F. The purification and characterisation of chorismate mutase-prephenate dehydrogenase from Escherichia coli K12 (1971), Biochim. Biophys. Acta, 229, 795-804.
[Koch 1971b] Koch, G.L.E.; Shaw, D.C.; Gibson, F. Characterisation of the subunits of chorismate mutase-prephenate dehydrogenase from Escherichia coli K12 (1971), Biochim. Biophys. Acta, 229, 805-812.
[Koch 1970a] Koch, G.L.E.; Shaw, D.C.; Gibson, F. Studies on the subunit structure of chorismate mutase-prephenate dehydrogenase from Aerobacter aerogenes (1970), Biochim. Biophys. Acta, 212, 387-395.
[Koch 1970b] Koch, G.L.E.; Shaw, D.C.; Gibson, F. Tyrosine biosynthesis in Aerobacter aerogenes. Purification and properties of chorismate mutase-prephenate dehydrogenase (1970), Biochim. Biophys. Acta, 212, 375-386.
[Heyde 1978] Heyde, E.; Morrison, J.F. Kinetic studies on the reactions catalyzed by chorismate mutase-prephenate dehydrogenase from Aerobacter aerogenes (1978), Biochemistry, 17, 1573-1580.
[Heyde 1979] Heyde, E. Chorismate mutase-prephenate dehydrogenase from Aerobacter aerogenes: evidence that the two reactions occur at one active site (1979), Biochemistry, 18, 2766-2775.
[Hudson 1984b] Hudson, G.S.; Davidson, B.E. Nucleotide sequence and transcription of the phenylalanine and tyrosine operons of Escherichia coli K12 (1984), J. Mol. Biol., 180, 1023-1051.
[Patel 1977] Patel, N.; Pierson, D.L.; Jensen, R.A. Dual enzymatic routes to L-tyrosine and L-phenylalanine via pretyrosine in Pseudomonas aeruginosa (1977), J. Biol. Chem., 252, 5839-5846.
[Ahmad 1987b] Ahmad, S.; Jensen, R.A. Evolution of the biochemical pathway for aromatic amino acid biosynthesis in Serpens flexibilis in relationship to its phylogenetic position (1987), Arch. Microbiol., 147, 8-12.
[Byng 1986] Byng, G.S.; Berry, A.; Jensen, R.A. Evolution of aromatic biosynthesis and fine-tuned phylogenetic positioning of Azomonas, Azotobacter and rRNA group I pseudomonads (1986), Arch. Microbiol., 144, 222-227.
[Champney 1970] Champney, W.S.; Jensen, R.A. The enzymology of prephenate dehydrogenase in Bacillus subtilis (1970), J. Biol. Chem., 245, 3763-3770.
[Fischer 1993] Fischer, R.S.; Bonner, C.A.; Boone, D.R.; Jensen, R.A. Clues from a halophilic methanogen about aromatic amino acid biosynthesis in archaebacteria (1993), Arch. Microbiol., 160, 440-446.
[Christendat 1998] Christendat, D.; Saridakis, V.C.; Turnbull, J.L. Use of site-directed mutagenesis to identify residues specific for each reaction catalyzed by chorismate mutase-prephenate dehydrogenase from Escherichia coli (1998), Biochemistry, 37, 15703-15712.
[Christendat 1999] Christendat, D.; Turnbull, J.L. Identifying groups Involved in the binding of prephenate to prephenate dehydrogenase from Escherichia coli (1999), Biochemistry, 38, 4782-4793.
[Kishore 1999] Kishore, N.; Holden, M.J.; Tewari, Y.B.; Goldberg, R.N. A thermodynamic investigation of some reactions involving prephenic acid (1999), J. Chem. Thermodyn., 31, 211-227.
[Christopherson 1997] Christopherson, R.I. Partial inactivation of chorismate mutase-prephenate dehydrogenase from Escherichia coli in the presence of analogs of chorismate (1997), Int. J. Biochem. Cell Biol., 29, 589-594.
[Vincent 2002] Vincent, S.; Chen, S.; Wilson, D.B.; Ganem, B. Probing the overlap of chorismate mutase and prephenate dehydrogenase sites in the escherichia coli T-protein: a dehydrogenase-selective inhibitor (2002), Bioorg. Med. Chem. Lett., 12, 929-931.
[Chen 2003] Chen, S.; Vincent, S.; Wilson, D.B.; Ganem, B. Mapping of chorismate mutase and prephenate dehydrogenase domains in the Escherichia coli T-protein (2003), Eur. J. Biochem., 270, 757-763.
[Luetke-Eversloh 2005] Luetke-Eversloh, T.; Stephanopoulos, G. Feedback inhibition of chorismate mutase/prephenate dehydrogenase (TyrA) of Escherichia coli: generation and characterization of tyrosine-insensitive mutants (2005), Appl. Environ. Microbiol., 71, 7224-7228.
[Sun 2006] Sun, W.; Singh, S.; Zhang, R.; Turnbull, J.L.; Christendat, D. Crystal structure of prephenate dehydrogenase from Aquifex aeolicus. Insights into the catalytic mechanism (2006), J. Biol. Chem., 281, 12919-12928.
[Xu 2006] Xu, S.; Yang, Y.; Jin, R.; Zhang, M.; Wang, H. Purification and characterization of a functionally active Mycobacterium tuberculosis prephenate dehydrogenase (2006), Protein Expr. Purif., 49, 151-158.
[Bonvin 2006] Bonvin, J.; Aponte, R.A.; Marcantonio, M.; Singh, S.; Christendat, D.; Turnbull, J.L. Biochemical characterization of prephenate dehydrogenase from the hyperthermophilic bacterium Aquifex aeolicus (2006), Protein Sci., 15, 1417-1432.
[Chavez-Bejar 2008] Chavez-Bejar, M.I.; Lara, A.R.; Lopez, H.; Hernandez-Chavez, G.; Martinez, A.; Ramirez, O.T.; Bolivar, F.; Gosset, G. Metabolic engineering of Escherichia coli for L-tyrosine production by expression of genes coding for the chorismate mutase domain of the native chorismate mutase-prephenate dehydratase and a cyclohexadienyl dehydrogenase from Zymomonas mobilis (2008), Appl. Environ. Microbiol., 74, 3284-3290.
[Olson 2007] Olson, M.M.; Templeton, L.J.; Suh, W.; Youderian, P.; Sariaslani, F.S.; Gatenby, A.A.; Van Dyk, T.K. Production of tyrosine from sucrose or glucose achieved by rapid genetic changes to phenylalanine-producing Escherichia coli strains (2007), Appl. Microbiol. Biotechnol., 74, 1031-1040.
[Patnaik 2008] Patnaik, R.; Zolandz, R.R.; Green, D.A.; Kraynie, D.F. L-tyrosine production by recombinant Escherichia coli: fermentation optimization and recovery (2008), Biotechnol. Bioeng., 99, 741-752.
[Lim 2009] Lim, S.; Springstead, J.R.; Yu, M.; Bartkowski, W.; Schroeder, I.; Monbouquette, H.G. Characterization of a key trifunctional enzyme for aromatic amino acid biosynthesis in Archaeoglobus fulgidus (2009), Extremophiles, 13, 191-198.
[Sun 2009] Sun, W.; Shahinas, D.; Bonvin, J.; Hou, W.; Kimber, M.S.; Turnbull, J.; Christendat, D. The crystal structure of Aquifex aeolicus prephenate dehydrogenase reveals the mode of tyrosine inhibition (2009), J. Biol. Chem., 284, 13223-13232.
[Chiu 2010] Chiu, H.J.; Abdubek, P.; Astakhova, T.; Axelrod, H.L.; Carlton, D.; Clayton, T.; Das, D.; Deller, M.C.; Duan, L.; Feuerhelm, J.; Grant, J.C.; Grzechnik, A.; Han, G.W.; Jaroszewski, L.; Jin, K.K.; Klock, H.E.; Knuth, M.W.; Kozbial, P.; Krishna, S.S.; Kumar, A.; Marciano, D.; McMullan, D.; Miller, M.D.; Morse, A.T. The structure of Haemophilus influenzae prephenate dehydrogenase suggests unique features of bifunctional TyrA enzymes (2010), Acta Crystallogr. Sect. F, 66, 1317-1325.
[Jiang 2013] Jiang, C.; Yin, B.; Tang, M.; Zhao, G.; He, J.; Shen, P.; Wu, B. Identification of a metagenome-derived prephenate dehydrogenase gene from an alkaline-polluted soil microorganism (2013), Antonie van Leeuwenhoek, 103, 1209-1219.
[Ku 2011] Ku, H.K.; Do, N.H.; Song, J.S.; Choi, S.; Yeon, S.H.; Shin, M.H.; Kim, K.J.; Park, S.R.; Park, I.Y.; Kim, S.K.; Lee, S.J. Crystal structure of prephenate dehydrogenase from Streptococcus mutans (2011), Int. J. Biol. Macromol., 49, 761-766.
[Ku 2010] Ku, H.; Park, S.; Yang, I.; Kim, S. Expression and functional characterization of prephenate dehydrogenase from Streptococcus mutans (2010), Process Biochem., 45, 607-612.
[Shlaifer 2017] Shlaifer, I.; Quashie, P.K.; Kim, H.Y.; Turnbull, J.L. Biochemical characterization of TyrA enzymes from Ignicoccus hospitalis and Haemophilus influenzae: A comparative study of the bifunctional and monofunctional dehydrogenase forms (2017), Biochim. Biophys. Acta, 1865, 312-320.
[Lopez-Nieves 2019] Lopez-Nieves, S.; Pringle, A.; Hiroshi, A.M. Biochemical characterization of TyrA dehydrogenases from Saccharomyces cerevisiae (Ascomycota) and Pleurotus ostreatus (Basidiomycota) (2019), Arch. Biochem. Biophys., 665, 12-19 .
[Jones 2000] Jones, D.D.; Horne, H.J.; Reche, P.A.; Perham, R.N. Structural determinants of post-translational modification and catalytic specificity for the lipoyl domains of the pyruvate dehydrogenase multienzyme complex of Escherichia coli (2000), J. Mol. Biol., 295, 289-306 .
[Shabalin 2020] Shabalin, I.G.; Gritsunov, A.; Hou, J.; S?awek, J.; Miks, C.D.; Cooper, D.R.; Minor, W.; Christendat, D. Structural and biochemical analysis of Bacillus anthracis prephenate dehydrogenase reveals an unusual mode of inhibition by tyrosine via the ACT domain (2020), FEBS J., 287, 2235-2255 .